Regulated entity: MAS1
Type: protein
Organism: Homo sapiens
Identifier: P04201
Protein name: Proto-oncogene Mas

Curated causal relations that act on it:
1. Angiotensin 1-7 (Angiotensinogen) up-regulates the activity of MAS1 by binding.
  Evidence (PMID 23488800; Homo sapiens): Recent advances have improved our understanding of the renin-angiotensin system (RAS). These have included the recognition that angiotensin (Ang)-(1-7) is a biologically active product of the RAS cascade. The identification of the ACE homologue ACE2, which forms Ang-(1-7) from Ang II, and the GPCR Mas as an Ang-(1-7) receptor have provided the necessary biochemical and molecular background and tools to study the biological significance of Ang-(1-7).